BioModels BIOMD0000000764: Malinzi2019 - chemovirotherapy

Organism: Homo sapiens
Publication: PMID 30984283
Annotated as: NCIT:C62713

The paper describes a model of oncolytic virothherapy. Created by COPASI 4.25 (Build 207)
This model is described in the article: Mathematical Analysis of a Mathematical Model of Chemovirotherapy: Effect of Drug Infusion Method Joseph Malinzi Computational and Mathematical Methods in Medicine Volume 2019, Article ID 7576591, 16 pages
Abstract: IA mathematical model for the treatment of cancer using chemovirotherapy is developed with the aim of determining the efficacy of three drug infusion methods: constant, single bolus, and periodic treatments. The model is in the form of ODEs and is further extended into DDEs to account for delays as a result of the infection of tumor cells by the virus and chemotherapeutic drug responses. Analysis of the model is carried out for each of the three drug infusion methods. Analytic solutions are determined where possible and stability analysis of both steady state solutions for the ODEs and DDEs is presented. The results indicate that constant and periodic drug infusion methods are more efficient compared to a single bolus injection. Numerical simulations show that with a large virus burst size, irrespective of the drug infusion method, chemovirotherapy is highly effective compared to either treatments. The simulations further show that both delays increase the period within which a tumor can be cleared from body tissue.

Compartments: tme (size 1) NCIT:C94498

Species
- U: initial 1; CL:0001064. uninfected tumor cell/1e6
- I: initial 0; CL:0001064. infected tumor cell/1e6
- V: initial 0.1; NCIT:C717. virus/1e6
- C: initial 0.1. chemotherapeutic drug

Reactions
1. tumor grow: (nothing) => U
   modifier: I
   rate = tme * tumor_grow_0(alph, U, I)
   GO:0008283
2. tumor killing: U => (nothing)
   modifier: C (raises the rate)
   rate = tme * killing(d0, C, U)
   GO:0008219
3. tumor infection: U + V => I
   rate = tme * infection(bet, U, V)
   NCIT:C128320
4. infected tumor death: I => (nothing)
   rate = tme * k1 * I
   with k1 = 1
   GO:0008219
5. infected tumor killing: I => (nothing)
   modifier: C (raises the rate)
   rate = tme * killing(d1, C, I)
   GO:0008219
6. virus burst: (nothing) => V
   modifier: I (raises the rate)
   rate = tme * burst(b, I)
   GO:0019079
7. virus death: V => (nothing)
   rate = tme * y * V
   NCIT:C75947
8. drug infusion: (nothing) => C
   rate = tme * Constant_flux__irreversible(k)
9. drug decay: C => (nothing)
   rate = tme * p * C
   NCIT:C75947

Rules and equations
- C0 = Metabolite_3
- d1 = delta1 * C0 / delta
- alph = alpha / delta
- y = gamma / delta
- p = lamda / delta
- d0 = delta0 * C0 / delta
- V0 = K
- b = bb * K / V0
- bet = beta * V0 / delta
- a = aa / delta
- f = q / (delta * C0)
- k = f * exp((-a) * time)

Functions
- tumor_grow_0(alph, U, I) = alph * U * (1 - U - I)
- killing(d, C, S) = d * C * S
- infection(bet, U, V) = bet * U * V
- Constant_flux__irreversible(v) = v
- burst(b, I) = b * I

Parameters
alpha = 0.206 1; delta = 0.5115 1; beta = 0.001 1; delta0 = 0.005 1; delta1 = 0.006 1; bb = 2 1; K = 1e+06 1; gamma = 0.001 1; q = 5 1; lamda = 4.16 1; aa = 0.206 1; Metabolite_3 (Initial for C) = 0.1

Initial assignments
- Metabolite_3 = C